ArgR regulon
Mycobacterium abscessus ATCC 19977, RegPrecise 3

Biological process: Arginine biosynthesis
Effector: Arginine
Regulator family: ArgR
Regulator locus tag: MAB_2341
Regulog: ArgR - Mycobacteriaceae
Regulator type: Transcription factor
Regulation mode: repressor (activator)
Size: 8 genes in 1 operons
Method: comparative genomics reconstruction; positions are relative to the first gene's start codon

Regulated operons:
- argC-argJ-argB-argD-argF-argR-argG-argH. Site: TTTGCGCTCTTGTGCATA at -37 (score 5.1). Genes: argC (MAB_2336): N-acetyl-gamma-glutamyl-phosphate reductase (EC 1.2.1.38); argJ (MAB_2337): Glutamate N-acetyltransferase (EC 2.3.1.35) / N-acetylglutamate synthase (EC 2.3.1.1); argB (MAB_2338): Acetylglutamate kinase (EC 2.7.2.8); argD (MAB_2339): Acetylornithine aminotransferase (EC 2.6.1.11); argF (MAB_2340): Ornithine carbamoyltransferase (EC 2.1.3.3); argR (MAB_2341): Arginine metabolism transcriptional regulator ArgR, ArgR family; argG (MAB_2342): Argininosuccinate synthase (EC 6.3.4.5); argH (MAB_2343): Argininosuccinate lyase (EC 4.3.2.1).
